Curated chemical-gene interactions, Comparative Toxicogenomics Database
Organism: Rattus norvegicus

The compound results in decreased expression of mRNA:
- Abcc3, Abcc4 (PMID 27765674)

The compound results in decreased activity of protein:
- Pgd (PMID 15558954)

Effects on cell and tissue processes:
- the compound results in increased apoptotic process, in Labyrinth Supporting Cells (PMID 9512385)
- the compound results in increased apoptotic process, in Hair Cells, Auditory, Outer (PMID 9512385)
- the compound results in increased cell population proliferation, in Labyrinth Supporting Cells (PMID 9512385)

Compound: Amikacin (MeSH D000583)
